# Fenyramidol (INN)
KEGG drug D07953

## Properties
- Formula: C13H14N2O
- Exact mass: 214.1106
- Mol weight: 214.26

## Efficacy
- Analgesic, Skeletal muscle relaxant

## Class
- Musculo-skeletal system agent
- DG02029  Muscle relaxant
- DG01974  Centrally acting muscle relaxant

## Classification
- Anatomical Therapeutic Chemical (ATC) classification > M MUSCULO-SKELETAL SYSTEM > M03 MUSCLE RELAXANTS > M03B MUSCLE RELAXANTS, CENTRALLY ACTING AGENTS > M03BX Other centrally acting agents > M03BX30 Fenyramidol
- Drug groups > Musculo-skeletal system agent > DG02029  Muscle relaxant > DG01974  Centrally acting muscle relaxant > DG00777  Fenyramidol

## Comment
- ATC code: M03BX30
- Chemical structure group: DG00777

## Cross-references
- CAS: 553-69-5
- PubChem: 96024648
- LigandBox: D07953
- J-GLOBAL: J9.415C
